Ikzf1 (MGI:MGI:1342540)
Organism: Mus musculus
Type: Gene Ontology causal activity model

Annotated activities:
- Ikzf1 has DNA binding [PMID 11805317]
- Ikzf1 has DNA-binding transcription factor activity [PMID 7969165]
- Ikzf1 has RNA polymerase II cis-regulatory region sequence-specific DNA binding; input Pomc [PMID 15841184]
- Ikzf1 has RNA polymerase II cis-regulatory region sequence-specific DNA binding [PMID 21245044]
- Ikzf1 acts causally upstream of or within negative regulation of DNA-templated transcription [PMID 15767674]
- Ikzf1 acts causally upstream of or within amacrine cell differentiation [PMID 25654255]
- Ikzf1 acts causally upstream of or within positive regulation of transcription elongation by RNA polymerase II [PMID 21245044]
- Ikzf1 acts causally upstream of or within forebrain development (results in development of future neurohypophysis) [PMID 15841184]
- Ikzf1 acts causally upstream of or within forebrain development (results in development of pituitary gland) [PMID 16467156]
- Ikzf1 acts causally upstream of or within retina development in camera-type eye (results in development of retina) [PMID 18940586]
- Ikzf1 acts causally upstream of or within positive regulation of neutrophil differentiation [PMID 12406904]
- Ikzf1 acts causally upstream of or within positive regulation of multicellular organism growth [PMID 16467156]
- Ikzf1 acts causally upstream of or within positive regulation of DNA-templated transcription [PMID 7969165]
- Ikzf1 acts causally upstream of or within positive regulation of transcription by RNA polymerase II (input Pomc) [PMID 15841184]
- Ikzf1 acts causally upstream of or within retinal bipolar neuron differentiation [PMID 25654255]
- Ikzf1 acts causally upstream of or within gland development (results in development of pituitary gland) [PMID 16467156]
- Ikzf1 acts causally upstream of or within positive regulation of RNA polymerase II transcription preinitiation complex assembly [PMID 21245044]
- Ikzf1 acts causally upstream of or within B cell differentiation [PMID 23071339]
- Ikzf1 acts causally upstream of or within hemopoiesis [PMID 11805317]
- Ikzf1 acts causally upstream of or within natural killer cell differentiation [PMID 7923373]
- Ikzf1 acts causally upstream of or within positive regulation of gene expression [PMID 21245044]
- Ikzf1 acts causally upstream of or within T cell differentiation [PMID 7923373]
- Ikzf1 acts causally upstream of or within positive regulation of NK T cell differentiation [PMID 10366784]
- Ikzf1 acts causally upstream of or within Peyer's patch development [PMID 7923373]
- Ikzf1 acts causally upstream of or within regulation of DNA-templated transcription [PMID 11805317]
- Ikzf1 acts causally upstream of or within establishment of protein localization [PMID 21245044]
- Ikzf1 acts causally upstream of or within regulation of transcription by RNA polymerase II [PMID 23071339]
- Ikzf1 acts causally upstream of or within lymph node development [PMID 7923373]
- Ikzf1 acts causally upstream of or within thymus development [PMID 7923373]
- Ikzf1 acts causally upstream of or within positive regulation of transcription by RNA polymerase II [PMID 16467156]
- Ikzf1 acts causally upstream of or within negative regulation of transcription by RNA polymerase II [PMID 12617992]
- Ikzf1 has poly-pyrimidine tract binding [PMID 21245044]
- Ikzf1 has protein binding; input Ube2i [PMID 15767674]
- Ikzf1 has protein binding; input Smarca4 [PMID 15767674]
- Ikzf1 has protein binding; input Ctbp1 [PMID 15767674]
- Ikzf1 has protein binding; input Sumo1 [PMID 15767674]
- Ikzf1 has protein binding; input Sin3a [PMID 15767674]
- Ikzf1 has protein binding; input Ikzf2 [PMID 9560339]
- Ikzf1 has protein binding; input Ikzf4 [PMID 10218586]
- Ikzf1 has protein binding; input Cdk9 [PMID 21245044]
- Ikzf1 has protein binding; input Gata1 [PMID 21245044]
- Ikzf1 has protein binding; input Uba2 [PMID 15767674]
- Ikzf1 has protein binding; input Sin3b [PMID 15767674]
- Ikzf1 has protein binding; input Chd4 [PMID 15767674]
- Ikzf1 has protein binding; input Chd3 [PMID 10204490]
- Ikzf1 has sequence-specific DNA binding [PMID 7923373]
- Ikzf1 has transcription cis-regulatory region binding [PMID 7969165]
Other statements:
- Ikzf1 (located in nucleus (part of B cell)) [PMID 12617992]
- Ikzf1 (located in nucleus (part of peptide hormone secreting cell; part of hypothalamus)) [PMID 16467156]
- Ikzf1 (located in nucleus) [PMID 7969165]
- Ikzf1 (located in pericentric heterochromatin) [PMID 15767674]
- Ikzf1 (part of protein-DNA complex) [PMID 21245044]
- Ikzf1 (part of protein-containing complex) [PMID 23071339]
- Ikzf1 (part of transcription regulator complex) [PMID 11805317]